Candidate Homo sapiens genes, from OCR of the figure and alias matching: RNH1, NFKB1, AGER

Caption: Glycation in Parkinson’s disease. Hyperglycemia and oxidative stress may up-regulate the Maillard reaction with increased formation of AGEs in brain cells (1). AGEs can either bind to membrane RAGE (mRAGE) at the cell surface of microglia and/or neurons, triggering NF-κB activation and subsequent expression of pro-inflammatory mediators and RAGE (2). Glycation can also directly affect the function of proteins, namely α-synuclein favoring its accumulation and aggregation (3). On the other hand, circulating AGEs may bind to soluble RAGE receptors (sRAGE) that do not control any intracellular pathway, acting as a neuroprotective strategy (4). Additionally, cells are endowed with efficient endogenous systems for detoxication against AGEs, namely glyoxalase-I and -II that constitute the main systems responsible for the metabolization of AGEs in a pathway dependent on glutathione (5).
Paper: Linking Glycation and Glycosylation With Inflammation and Mitochondrial Dysfunction in Parkinson’s Disease. Paula A. Q. Videira, et al. Front Neurosci. 2018;12:381. PMC5999786, F2
Pathway figure: Glycation in Parkinson’s disease
